Khdrbs2 (MGI:MGI:2159649)
GO-CAM causal activity model. Organism: Mus musculus.

Annotated activities:
- Khdrbs2 has SH2 domain binding [PMID 10077576]
- Khdrbs2 has SH3 domain binding [PMID 10077576]
- Khdrbs2 has poly(A) binding [PMID 10077576]
- Khdrbs2 has poly(U) RNA binding [PMID 10077576]
- Khdrbs2 has protein binding [PMID 10077576]
Other statements:
- Khdrbs2 (located in nucleus) [PMID 10077576]